Reaction: [1-(2-amino-7-methyl-4-oxo-7,8-dihydro-3H-pteridin-6-yl)]ethyl diphosphate + H(+) + AMP = 6-[1-hydroxyethyl]-7-methyl-7,8-dihydropterin + ATP
Mass and charge balanced.
Compounds:
- [1-(2-amino-7-methyl-4-oxo-7,8-dihydro-3H-pteridin-6-yl)]ethyl diphosphate (MNXM1100579; metacycM:CPD-16954), C9H12N5O8P2, charge -3, SMILES C[C@@H]1NC2=C(N=C1[C@@H](C)OP(=O)([O-])OP(=O)([O-])[O-])C(=O)NC(N)=N2
- H(+) (MNXM1; mnx:PROTON), H, charge 1, SMILES [H+]
- AMP (MNXM728294; chebi:456215), C10H12N5O7P, charge -2, SMILES NC1=NC=NC2=C1N=CN2[C@@H]1O[C@H](COP(=O)([O-])[O-])[C@@H](O)[C@H]1O
- 6-[1-hydroxyethyl]-7-methyl-7,8-dihydropterin (MNXM1100828; metacycM:CPD-16953), C9H13N5O2, charge 0, SMILES C[C@@H]1NC2=C(N=C1[C@@H](C)O)C(=O)NC(N)=N2
- ATP (MNXM3; chebi:30616), C10H12N5O13P3, charge -4, SMILES NC1=NC=NC2=C1N=CN2[C@@H]1O[C@H](COP(=O)([O-])OP(=O)([O-])OP(=O)([O-])[O-])[C@@H](O)[C@H]1O

The same reaction in each source database:
- MetaCyc: 6-[1-hydroxyethyl]-7-methyl-7,8-dihydropterin + ATP => [1-(2-amino-7-methyl-4-oxo-7,8-dihydro-3H-pteridin-6-yl)]ethyl diphosphate + AMP + H+
- ModelSEED: ATP + 2-amino-6-[1-hydroxyethyl]-7-methyl-7,8-dihydropterin = AMP + 2 H+ + [1-(2-amino-7-methyl-4-oxo-7,8-dihydro-3H-pteridin-6-yl)]ethyl diphosphate

Names: 2-amino-4-hydroxy-6-hydroxymethyldihydropteridine diphosphokinase
EC numbers: 2.7.6.3 (2-amino-4-hydroxy-6-hydroxymethyldihydropteridine diphosphokinase)
Source identifiers: MetaCyc RXN-15733, ModelSEED rxn45543
MetaNetX MNXR119575
